Organism: Homo sapiens

Regulation collected from pathway and interaction resources:
VWF (von Willebrand factor) acts on [this gene product] [CellTalkDB; PMID 30124466]
AR (Androgen receptor) regulates transcription of [this gene product] [HTRIdb; PMID 20610535]
CTCF (Transcriptional repressor CTCF) represses transcription of [this gene product] [ORegAnno, PAZAR, DoRothEA confidence A; PMID 22951020]

Intercellular roles and location: adhesion, cell surface, extracellular, intracellular, plasma membrane, plasma membrane transmembrane, receptor, transmembrane, transmembrane predicted

Target: STAB2
Identifier: Q8WWQ8
Protein name: Stabilin-2